Smpd5 (MGI:MGI:3709877)
Organism: Mus musculus
Type: Gene Ontology causal activity model

Annotated activities:
- Smpd5 acts causally upstream of or within ceramide metabolic process [direct assay: PMID 20378533]
- Smpd5 has sphingomyelin phosphodiesterase activity [direct assay: PMID 20378533]
Other statements:
- Smpd5 (located in mitochondrion) [direct assay: PMID 20378533]